# PPP1R1B
Type: protein
Organism: Homo sapiens
Identifier: Q9UD71
Protein name: Protein phosphatase 1 regulatory subunit 1B

Curated causal relations that act on it:
1. CDK5 (Cyclin-dependent kinase 5) up-regulates the activity of PPP1R1B by phosphorylation at Thr75 (RPNPCAYtPPSLKAV).
  Evidence (PMID 10604473; Rattus norvegicus, brain): We find that DARPP-32 is converted into an inhibitor of PKA when phosphorylated at threonine 75 by cyclin-dependent kinase 5 (Cdk5). Cdk5 phosphorylates DARPP-32 in vitro and in intact brain cells. Phospho-Thr 75 DARPP-32 inhibits PKA in vitro by a competitive mechanism.
2. CSNK1E (Casein kinase I isoform epsilon) up-regulates the activity of PPP1R1B by phosphorylation.
  Evidence (PMID 18991847; Homo sapiens): CKIepsilon phosphorylates and activates DARPP-32, a key molecule in various complex signaling pathways, including dopamine and glutamine signaling, which have both been demonstrated to be main pathways in substance dependence.
3. CSNK2A1 (Casein kinase II subunit alpha) up-regulates the activity of PPP1R1B by phosphorylation at Ser102 (NLNENQAsEEEDELG), Ser45 (LFRLSEHsSPEEEAS).
  Evidence (PMID 2557337; in vitro): Study of [Plphosphate release during manual Edman degradation confirmed that the phosphorylated residues in rat DARPP-32 were Ser45 and Ser102.   Phosphorylation by casein kinase II did not affect the potency of DARPP-32 as an inhibitor of protein phosphatase-1, which depended only on phosphorylation of Thr34 by cAMP-dependent protein kinase. However, phosphorylation of DARPP-32 by casein kinase II facilitated phosphorylation of Thr34 by cAMP-dependent protein kinase
4. CSNK2A2 (Casein kinase II subunit alpha') up-regulates the activity of PPP1R1B by phosphorylation at Ser102 (NLNENQAsEEEDELG), Ser45 (LFRLSEHsSPEEEAS).
  Evidence (PMID 2557337; in vitro): Study of [Plphosphate release during manual Edman degradation confirmed that the phosphorylated residues in rat DARPP-32 were Ser45 and Ser102.   Phosphorylation by casein kinase II did not affect the potency of DARPP-32 as an inhibitor of protein phosphatase-1, which depended only on phosphorylation of Thr34 by cAMP-dependent protein kinase. However, phosphorylation of DARPP-32 by casein kinase II facilitated phosphorylation of Thr34 by cAMP-dependent protein kinase
5. PKA (protein family: PRKACA, PRKACG, PRKACB) up-regulates the activity of PPP1R1B by phosphorylation at Thr34 (MIRRRRPtPAMLFRL).
  Evidence (PMID 10604473; Homo sapiens, neuron): DARPP-32 (dopamine and cyclic AMP-regulated phospho-protein, relative molecular mass 32,000) is converted into an inhibitor of protein phosphatase 1 when it is phosphorylated by protein kinase A (PKA) at threonine 34.
6. PRKACA (cAMP-dependent protein kinase catalytic subunit alpha) up-regulates the activity of PPP1R1B by phosphorylation at Thr34 (MIRRRRPtPAMLFRL).
  Evidence (PMID 10604473): DARPP-32 (dopamine and cyclic AMP-regulated phospho-protein, relative molecular mass 32,000) is converted into an inhibitor of protein phosphatase 1 when it is phosphorylated by protein kinase A (PKA) at threonine 34.
7. RPS6KB1 (Ribosomal protein S6 kinase beta-1) up-regulates the activity of PPP1R1B by phosphorylation.
  Evidence (PMID 33353667; Homo sapiens): D1R-PKA appears intact and elevated DARPP-32(pT34) in Rheb(S16H) mice is reduced by S6K1 inhibition (Figure 3). S6K1 directly phosphorylates DARPP-32.